Regulon: RpoE regulon
Species: Vibrio cholerae O395
Database: CollecTF
Regulator gene: Q9KPA6

Activated targets (1):
- VC0395_A2307: site GGAACTCATTGCCACATTGCCTCTCTAA at NC_009457.1:2462240-2462267, Luciferase reporter assay, Visual sequence inspection, PMID 24733097
